Type: protein
Organism: Homo sapiens

Targets:
- [this protein] up-regulates T cell exhaustion (phenotype) (indirect). PMID 26086965
- [this protein] down-regulates the activity of AKT (protein family) (indirect). PMID 16227604

Regulator: CTLA4
Identifier: P16410
Protein name: Cytotoxic T-lymphocyte protein 4